Possible Homo sapiens genes, matched automatically to the figure's text: EIF2AK3, HSPA5, EIF2A, ATF4, DDIT3

Caption: CircRNAs mediate tumor survival and apoptosis by UPR. Circ_002117 induced ER stress by upregulating GRP78, IRE1, eIF2α, and CHOP, subsequently resulting in the apoptosis of gastric cancer cells. CircCDR1as induces ER stress by upregulating eIF2α under hypoxia conditions, increasing OSCC cell survival. Moreover, circCDR1as promoted hypoxia-induced autophagy in OSCC cells by sponging miR-671-5p. CircRNA_101036 induced the UPR pro-apoptosis pathway by increasing CHOP protein, which induces apoptosis
Paper: Interplay between endoplasmic reticulum stress and non-coding RNAs in cancer. Tianming Zhao, et al. J Hematol Oncol. 2020;13:163. PMC7709275, Fig. 6
Pathway figure: CircRNAs mediate tumor survival and apoptosis by UPR
